Regulog: BPSS1200 - Burkholderia
Species: Burkholderia
Database: RegPrecise 3
Regulator family: GntR/MocR
Regulator type: Transcription factor
Genomes: Burkholderia xenovorans LB400 (3 genes); Burkholderia vietnamiensis G4 (2 genes); Burkholderia pseudomallei K96243 (2 genes); Burkholderia cepacia AMMD (1 genes); Burkholderia phymatum STM815 (1 genes); Burkholderia sp. 383 (2 genes)
Most common sites: AGTGGTTAC-(15)-ACTGGTCAT-(5)-GAGTCCAAT, GGTGGTCAC-(15)-ATTGGTCAT-(5)-CGGGCCAGT, GGCGGTCTC-(15)-ATTGGCTAT-(5)-ATAGCCACC, ACTGGTTAC-(15)-ATTGGCCAT-(5)-CAGGCCAGT, AGTGGTCAC-(15)-ATTGGCCAT-(5)-ATGGCCAGT, ACTGGTTAC-(15)-ATTGGCCAT-(5)-CAGGCCAGC

Regulated gene orthologs, most conserved first:
- PF02627 (4-carboxymuconolactone decarboxylase domain/alkylhydroperoxidase AhpD family core domain protein): 6 of 6 genomes (Bxe_B1427, Bcep1808_4831, BPSS1201, Bamb_3693, Bphy_4060, Bcep18194_B1741)
- PF07883 (Cupin 2, conserved barrel): 4 of 6 genomes (Bxe_B1425, Bcep1808_4830, BPSS1202, Bcep18194_B1742)
- PF02525 (FMN-dependent NADH-azoreductase): 1 of 6 genomes (Bxe_B1426)
